Cyanidin 3-O-(6-O-p-coumaroyl)glucoside
KEGG compound C12095

[Properties]
* Formula: C30H27O13
* Exact mass: 595.1452
* Mol weight: 595.53

[Reactions]
* Cyanidin 3-O-glucoside + p-Coumaroyl-CoA <=> Cyanidin 3-O-(6-O-p-coumaroyl)glucoside + CoA (R06544, EC 2.3.1.215)
* Cyanidin 3-O-(6-O-p-coumaroyl)glucoside + UDP-glucose <=> Cyanidin 3-O-(6-O-p-coumaroyl)glucoside-5-O-glucoside + UDP (R06547, EC 2.4.1.298)

[Pathways]
* Anthocyanin biosynthesis (map00942)
* Biosynthesis of secondary metabolites (map01110)

[Classification]
* Lipids > PK  Polyketides > PK12 Flavonoids > PK1201 Anthocyanidins
* Phytochemical compounds > Flavonoids > Flavonoids > Anthocyanidins and anthocyanins
* Glycosides > O-glycosides > Anthocyanin glycosides > Glycosylated cyanidin

[Cross-references]
* PubChem: 14243
* LIPIDMAPS: LMPK12010139
* KNApSAcK: C00006800
* NIKKAJI: J657.837C
